Regulon: DesR regulon
Species: Bacillus amyloliquefaciens FZB42
Database: RegPrecise 3
Biological process: Cold shock response
Regulator family: LuxR
Regulator locus tag: RBAM_036850
Regulog: DesR - Bacillales
Regulator type: Transcription factor
Regulation mode: repressor
Size: 3 genes in 1 operons
Method: comparative genomics reconstruction; positions are relative to the first gene's start codon

Regulated operons:
Operon des-desK-desR
  Site: ATGACAA-(0)-ATGTCAT at -101 (score 7.9)
  des (RBAM_036870): Fatty-acid desaturase (EC 1.14.99.-)
  desK (RBAM_036860): Two-component sensor histidine kinase
  desR (RBAM_036850): Two-component response regulator of cold shock, OmpR family
